Kulyashov2020 - Genome-Scale Metabolic Model for Geobacillus icigianus (BioModels BIOMD0000001091): Monoterpenoid biosynthesis
Organism: Geobacillus icigianus
1 reaction and 2 genes.
The model assigns no subsystems; reactions are grouped by the KEGG pathway of their KEGG reaction, so a group may be only a fragment of its pathway.

1. geranyl-diphosphate diphosphate-lyase [(3R)-linalool-forming] (R07632), EC 4.2.3.26
   Geranyldiphosphate + H2O <=> Linalool + H+ + PPi  (cytosol)
   Genes: KFX34151.1 and EP10_07450

Genes: KFX34151.1, EP10_07450